A KEGG ortholog group

## Reactions catalysed
- Succinate + NAD+ <=> Fumarate + NADH + H+ (R00402)

## Pathways
- Carbon fixation pathways in prokaryotes (map00720)
- Metabolic pathways (map01100)
- Biosynthesis of secondary metabolites (map01110)
- Microbial metabolism in diverse environments (map01120)

Name of this ortholog: fumarate reductase (NADH)
KEGG ortholog K28482
Symbol: frd
EC: 1.3.1.6
